MNXR117065: RXN-11642.c

Reaction: (3R)-2'-hydroxydihydrodaidzein (MNXM2770) = Anhydroglycinol (MNXM5501) + H2O (WATER)
Mass and charge balanced.

The same reaction in each source database:
- MetaCyc RXN-11642: (3R)-2'-hydroxydihydrodaidzein => 3,9-dihydroxypterocarp-6a-en + H2O
- ModelSEED rxn22015 (RXN-11642.c): 2'-Hydroxydihydrodaidzein = H2O + Anhydroglycinol
